Organism: Escherichia coli K-12 MG1655
Location: Cell inner membrane; Multi-pass membrane protein
General function: Involved in secondary active sulfate transmembrane transporter activity
Specific function: Possible sulfate transporter

Metabolites
Hydrogen carbonate; Hydrogen ion; Sulfate

Gene Ontology
Component: cell part; integral to membrane; intrinsic to membrane; membrane; membrane part
Function: anion transmembrane transporter activity; inorganic anion transmembrane transporter activity; ion transmembrane transporter activity; secondary active sulfate transmembrane transporter activity; substrate-specific transmembrane transporter activity; sulfate transmembrane transporter activity; transmembrane transporter activity; transporter activity
Process: anion transport; establishment of localization; inorganic anion transport; ion transport; sulfate transport; transmembrane transport; transport

References
PMID 9278503, PMID 7984428, PMID 15919996, PMID 16738553, PMID 3009477, PMID 8905232, PMID 8140616

Protein: Putative sulfate transporter ychM (ychM, b1206, UniProt P0AFR2)